Pyridoxine 5'-phosphate biosynthesis in Buchnera aphidicola subsp. Acyrthosiphon pisum (strain Tuc7)

Class: Cofactor biosynthesis

Sub-pathway: pyridoxine 5'-phosphate from D-erythrose 4-phosphate
Step 3 of 5: Phosphoserine aminotransferase, gene serC (BUAPTUC7_306), UniProt B8D7K4, EC 2.6.1.52
  O-phospho-L-serine + 2-oxoglutarate = 3-phosphooxypyruvate + L-glutamate [RHEA:14329]
  4-(phosphooxy)-L-threonine + 2-oxoglutarate = (R)-3-hydroxy-2-oxo-4-phosphooxybutanoate + L-glutamate [RHEA:16573]
  Cofactors: pyridoxal 5'-phosphate
  Location: Cytoplasm
  Evidence for the pathway: by sequence model
